Ortholog: tyrosine decarboxylase
KEGG ortholog K22330
Symbol: tyrDC
EC: 4.1.1.25

Pathways:
- Tyrosine metabolism (map00350)
- Metabolic pathways (map01100)

Functional classification:
- Enzymes > 4. Lyases > 4.1  Carbon-carbon lyases > 4.1.1  Carboxy-lyases > 4.1.1.25  tyrosine decarboxylase

Cross-references:
- GO: 0004837

References:
- Connil N et al. Identification of the Enterococcus faecalis tyrosine decarboxylase operon involved in tyramine production. Appl Environ Microbiol 68:3537-44 (2002) doi:10.1128/AEM.68.7.3537-3544.2002
